The urea cycle
Metabolic Causes of Epileptic Encephalopathy. Joe Yuezhou Yu, et al. Epilepsy Res Treat. 2013;2013:124934. PMC3674738, F6

The urea cycle. The urea cycle is a pathway of cytosolic and mitochondrial proteins involved in the conversion of ammonia (NH4) to urea for excretion via the kidneys. The enzymes in the pathway are as follows: carbamoylphosphate synthetase (CPS1), ornithine transcarbamylase (OTC); argininosuccinic acid synthase (ASS); argininosuccinic acid lyase (ASL); arginase I (ARG); nitric oxide synthase (NOS). Pearl [].
